Reaction: Protein histidine + ATP = ADP + N(tele)-phospho-L-histidine residue
Not balanced or not checked.

The same reaction in each source database:
- MetaCyc: a [protein]-L-histidine + ATP => a [protein]-Ntau-phospho-L-histidine + ADP + H+

Names: protein-histidine tele-kinase
EC numbers: 2.7.13.2 (protein-histidine tele-kinase)
Source identifiers: MetaCyc 2.7.13.2-RXN
MetaNetX MNXR115209
